A lipid-related gene of Danio rerio (LIPID MAPS Proteome Database).

Domains: Autophagy protein Atg8 ubiquitin like; Ubiquitin-related domain

Name of this entry: gabarapl2, GABA(A) receptor-associated protein-like 2 (Danio rerio).